Reaction: 2 PMF [side 1] + ubiquinone-8 [side 2] + 2 Ferrocytochrome [side 2] = 2 PMF [side 2] + ubiquinol-8 [side 2] + 2 Ferricytochrome c [side 2]
Not balanced or not checked. Transport between compartments.
Compounds:
- PMF (MNXM01; mnx:PMF), H, charge 1, SMILES [H+]
- ubiquinone-8 (MNXM1368798; chebi:61683), C49H74O4, charge 0, SMILES COC1=C(OC)C(=O)C(C/C=C(\C)CC/C=C(\C)CC/C=C(\C)CC/C=C(\C)CC/C=C(\C)CC/C=C(\C)CC/C=C(\C)CCC=C(C)C)=C(C)C1=O
- Ferrocytochrome (MNXM5750; hmdb:HMDB0012947), C33H32FeN4O4, charge 2, SMILES C=CC1=C2C=C3C(C)=C(C)C4=[N+]3[Fe]35N6C(=C4)C(C)=C(CCC(=O)O)C6=CC4=[N+]3C(=CC(=C1C)N25)C(C)=C4CCC(=O)O
- ubiquinol-8 (MNXM191; chebi:61682), C49H76O4, charge 0, SMILES COC1=C(O)C(C)=C(C/C=C(\C)CC/C=C(\C)CC/C=C(\C)CC/C=C(\C)CC/C=C(\C)CC/C=C(\C)CC/C=C(\C)CCC=C(C)C)C(O)=C1OC
- Ferricytochrome c (MNXM731967; biggM:ficytc)

The same reaction in each source database:
- BiGG: Ubiquinone-8 [cytosol] + 2 H+ [periplasm] + 2 Ferrocytochrome c C42H53FeN8O6S2 [cytosol] = 2 H+ [cytosol] + Ubiquinol-8 [cytosol] + 2 Ferricytochrome c C42H52FeN8O6S2 [cytosol]

Names: Ubiquinol cytochrome c reductase

Source identifiers: BiGG CYO1_KT
MetaNetX MNXR96964
